MNXR204667: reaction in the MetaNetX namespace

Reaction: NADH (MNXM10) + trans-Hexadec-2-enoyl-[acyl-carrier protein] (MNXM1564113) = Palmitoyl-ACP (n-C16:0ACP) (MNXM1564055) + NAD(+) (MNXM8)
Not balanced or not checked.

The same reaction in each source database:
- VMH EAR160x: h + Nicotinamide adenine dinucleotide - reduced + trans-Hexadec-2-enoyl-[acyl-carrier protein] => Nicotinamide adenine dinucleotide + Palmitoyl-ACP (n-C16:0ACP)
